One subsystem of Kulyashov2020 - Genome-Scale Metabolic Model for Geobacillus icigianus (BioModels BIOMD0000001091), a genome-scale metabolic model of Geobacillus icigianus: 1 reaction and 1 gene.
The model assigns no subsystems; reactions are grouped by the KEGG pathway of their KEGG reaction, so a group may be only a fragment of its pathway.

1. Acetyl-CoA:carbon-dioxide ligase (ADP-forming), EC 6.4.1.2
   Acetyl-CoA + ATP + H2CO3 <-> ADP + H+ + Malonyl-CoA + Phosphate  (cytosol)
   Genes: KFX33665.1

Subsystem: Tetracycline biosynthesis